MAD1L1-MAD2L1 complex
Homo sapiens, CORUM

The closed Mad2 bound to Mad1 represents a template for the conversion of open Mad2 into closed Mad2 bound to Cdc20.

Functions: cell cycle checkpoint signaling
Purification: molecular sieving
Reference: PMID 15694304

Subunits (2):
- MAD1L1 (mitotic arrest deficient 1 like 1): Mitotic spindle assembly checkpoint protein MAD1
- MAD2L1 (mitotic arrest deficient 2 like 1): Mitotic spindle assembly checkpoint protein MAD2A
